Impaired, blood testis barrier leads to Decreased sperm quantity or quality in the adult, Decreased fertility
Key event relationship 3618, AOP-Wiki
Upstream event: Impaired, blood testis barrier
Downstream event: Decreased sperm quantity or quality in the adult, Decreased fertility

Part of:
- Emerging OPFRS reproductive outcome pathway (AOP 595)